2-(2,4-dichlorophenoxy)propanoate degradation in Sphingobium herbicidovorans (strain ATCC 700291 / DSM 11019 / CCUG 56400 / KCTC 2939 / LMG 18315 / NBRC 16415 / MH) (Sphingomonas herbicidovorans)

Class: Xenobiotic degradation

Member: (R)-phenoxypropionate/alpha-ketoglutarate-dioxygenase, gene rdpA, UniProt Q8KSC8, EC 1.14.11.44
  (R)-2-(4-chloro-2-methylphenoxy)propanoate + 2-oxoglutarate + O2 = 2-methyl-4-chlorophenol + pyruvate + succinate + CO2 [RHEA:37815] PMID:16731970, PMID:16820480, PMID:11423952
  (R)-(2,4-dichlorophenoxy)propanoate + 2-oxoglutarate + O2 = 2,4-dichlorophenol + pyruvate + succinate + CO2 [RHEA:37823] PMID:16731970, PMID:16820480
  Cofactors: Fe cation, L-ascorbate
  Evidence for the pathway: curator inference (PMID:16820480)
Member: (S)-phenoxypropionate/alpha-ketoglutarate-dioxygenase, gene sdpA, UniProt Q700X4, EC 1.14.11.43
  (S)-2-(4-chloro-2-methylphenoxy)propanoate + 2-oxoglutarate + O2 = 2-methyl-4-chlorophenol + pyruvate + succinate + CO2 [RHEA:37831] PMID:16731970, PMID:16820480
  (S)-(2,4-dichlorophenoxy)propanoate + 2-oxoglutarate + O2 = 2,4-dichlorophenol + pyruvate + succinate + CO2 [RHEA:37827] PMID:16731970, PMID:16820480
  Cofactors: Fe cation, L-ascorbate
  Function: Involved in the degradation of the phenoxypropionate herbicides. Catalyzes the enantiospecific cleavage of the ether bond in the herbicid S-dichlorprop ((S)-2-(2,4-dichlorophenoxy)propionate)(S-2,4-DP) and S-mecoprop ((S)-2-(4-chloro-2-methylphenoxy)propionate)(S-2,4-MCPP). It can also accept (RS)-2-(4-chloro-2-methylphenoxy)propionate ((RS)-2,4-MCPP) and phenoxyacetate derivatives such as 2,4-dichlorophenoxyacetate (2,4-D), however it can only accept 2-oxoglutarate as oxygen acceptor.
  Evidence for the pathway: curator inference (PMID:16820480)
